Regulon: LexA2 regulon
Organism: Pseudomonas putida KT2440
Source: RegPrecise 3
Regulator type: Transcription factor
Regulation mode: repressor
Size: 5 genes in 2 operons
Method: comparative genomics reconstruction; positions are relative to the first gene's start codon
Biological process: SOS response
Effector: DNA damage
Regulator family: LexA
Regulator locus tag: PP3116
Regulog: LexA2 - Pseudomonadaceae

Regulated operons:
Operon PA2381
  Site: GAGTACAAATGTGCTC at -85 (score 6.7)
  PA2381 (PP3901): hypothetical protein
Operon lexA2-imuA-imuB-dnaE2
  Site: GAGTACAAATGTGCTC at -17 (score 6.7)
  lexA2 (PP3116): SOS-response repressor and protease LexA (EC 3.4.21.88)
  imuA (PP3117): RecA/RadA recombinase
  imuB (PP3118): DNA polymerase-like protein PA0670
  dnaE2 (PP_3119): DNA polymerase III alpha subunit (EC 2.7.7.7)
